2,3-dihydroxyindole 2,3-dioxygenase
Rhea reaction RHEA:19445

Enzyme classification: EC 1.13.11.23, 2,3-dihydroxyindole 2,3-dioxygenase
Equation: 2,3-dihydroxyindole + O2 = anthranilate + CO2 + H(+)
Left side:
- 2,3-dihydroxyindole: CHEBI:17828; formula C8H7NO2, charge 0; SMILES Oc1[nH]c2ccccc2c1O
- O2 [dioxygen]: CHEBI:15379; formula O2, charge 0; SMILES O=O
Right side:
- anthranilate: CHEBI:16567; formula C7H6NO2, charge -1; SMILES Nc1ccccc1C(=O)[O-]
- CO2 [carbon dioxide]: CHEBI:16526; formula CO2, charge 0; SMILES O=C=O
- H(+) [hydron]: CHEBI:15378; formula H, charge 1; SMILES [H+]
Reaction SMILES (left to right): OC1=C(O)C2=C(C=CC=C2)N1.O=O>>NC1=C(C(=O)[O-])C=CC=C1.O=C=O.[H+]
Status: approved, chemically balanced.
Gene Ontology function: GO:0047528 2,3-dihydroxyindole 2,3-dioxygenase activity
Cross-references: MetaCyc 23-DIHYDROXYINDOLE-23-DIOXYGENASE-RXN; KEGG R00983

Literature: PMID:5652436
